Pathway figure: Transcriptional changes in genes related to TAG biosynthesis in response to N deprivation
Paper: Whole-cell response to nitrogen deprivation in the diatom Phaeodactylum tricornutum . Leila Alipanah, et al. J Exp Bot. 2015 Sep;66(20):6281-6296. PMC4588885, F7

Caption: Transcriptional changes in genes related to TAG biosynthesis in response to N deprivation. Coloured squares indicate the regulation pattern of genes encoding putative enzymes functioning in the TAG biosynthetic pathway after 48 and 72h of N deprivation, compared with N-replete cultures. Squares with a diagonal line inside indicate non-significant regulation (P>0.05). The scale on the right represents gene expression ratio values, which were log2 transformed. Numbers indicate Phatr2 gene IDs. Gene ID 12726 (marked with an asterisk) belongs to the Phatr1 database (http://genome.jgi-psf.org/Phatr1/Phatr1.home.html).
